Ligand: CRHR2
Organism: Homo sapiens
Protein name: Corticotropin-releasing hormone receptor 2

Receptors in cell-cell communication lists:
GNAS (Protein ALEX): listed by NicheNet v2